MNXR201530: reaction in the MetaNetX namespace

Reaction: L-arginine (MNXM739527) [side 1] + L-cystine (MNXM927) [side 2] = L-arginine (MNXM739527) [side 2] + L-cystine (MNXM927) [side 1]
Mass and charge balanced. Transport between compartments.
Compounds:
- L-arginine (MNXM739527; chebi:32682), C6H15N4O2, charge 1, SMILES NC(=[NH2+])NCCC[C@H]([NH3+])C(=O)[O-]
- L-cystine (MNXM927; chebi:35491), C6H12N2O4S2, charge 0, SMILES [NH3+][C@@H](CSSC[C@H]([NH3+])C(=O)[O-])C(=O)[O-]

The same reaction in each source database:
- Rhea 71075: L-cystine(out) + L-arginine(in) = L-cystine(in) + L-arginine(out)
